NRIP1
Type: protein
Organism: Homo sapiens
Identifier: P48552
Protein name: Nuclear receptor-interacting protein 1

Curated causal relations that act on it:
1. RXRB (Retinoic acid receptor RXR-beta) up-regulates NRIP1 by binding.
  Evidence (PMID 12403842; Homo sapiens): Receptor interacting protein 140 (rip140) is a coregulator for a large number of transcription factors. Rip140 interacts with retinoic acid receptor (rar) and retinoid x receptor (rxr) with or without ligands